Kinetic measurements of one enzymatic reaction
Homo sapiens: aldehyde reductase (EC 1.1.1.21), AKR1B1 (P15121). Source: Aldose reductase-catalyzed reduction of aldehyde phospholipids (PMID 15465833).
  - forward direction; rate law Michaelis-Menten; recombinant; pH 6, 30 °C; kcat 0.6033 ± 0.0465 s^-1, kcat/Km(1-Palmitoyl-2-(5-oxovaleroyl)-sn-glycero-3-phosphatidylcholine) 6.245e+04 M^-1 s^-1, Km(1-Palmitoyl-2-(5-oxovaleroyl)-sn-glycero-3-phosphatidylcholine) 9.66e-06 ± 1.4e-06 M, concentration(NADPH) 0.00015 M

Reaction: NADPH + 1-Palmitoyl-2-(5-oxovaleroyl)-sn-glycero-3-phosphatidylcholine <-> NAD+ + 1-Palmitoyl-2-(5-hydroxyvaleroyl)-sn-glycero-3-phosphatidylcholine (SABIO-RK)